Ina_Mar.ode (SBML model, repository matthiaskoenig/sbmlutils)

XPP model
This model was converted from XPP ode format to SBML using sbmlutils-0.1.5a6.
# Markov model for cardiac Na(+) channel implemented by Dr. Jiun-Shian Wu, Dr. Sheng-Nan Wu, # and Dr. Ruey J. Sung, Han-Dong Chang. # Clancy CE and Rudy Y. Na(+) channel mutation that causes both Brugada and long-QT # syndrome phenotypes: a simulation study of mechanism. Circulation 2002;105:1208-13. # This simulation makes traces similar to fig 3A of the paper by Makita et al (2002). # Makita N et al. Drug-induced long-QT syndrome associated with a subclinical SCN5A mutation. # Circulation 2002;106:1269-74.
# Constant: Rk=8314 Fara=96485 Temp=310
# Initial values init C3=1, C2=0, C1=0 init IC3=0, IC2=0, iif=0, IM1=0, IM2=0 init O=0
# Values of the model parameters par ko=4.5, ki=136.89149 par nao=140, nai=15 par vhold=-80, vtest_1=30, vtest_2=-50 par cai=7.9e-5 par scale=1000
# voltage-clamp protocols par ton=5, toff=20, toff_r=5000 v=vhold+heav(t-ton)*heav(toff-t)*(vtest_1-vhold)+heav(t-toff)*heav(toff_r-t)*(vtest_2-vhold) Ena=((Rk*temp)/Fara)*ln(nao/nai)
# Expressions: a11 = 3.802/(0.1027*exp(-v/17.0)+0.20*exp(-v/150)) a12 = 3.802/(0.1027*exp(-v/15.0)+0.23*exp(-v/150)) a13 = 3.802/(0.1027*exp(-v/12.0)+0.25*exp(-v/150))
b11 = 0.1917*exp(-v/20.3) b12 = 0.20*exp(-(v-5)/20.3) b13 = 0.22*exp(-(v-10)/20.3)
a2 = (9.178*exp(v/29.68)) b2 = (a13*a2*a3)/( b13*b3)
a3 = (3.7933*0.00000001)*exp(-v/7.7) b3 = (0.0084+0.00002*v)
a4 = a2/100 b4 = a3
a5 = a2/(9.5*10000) b5 = a3/50
# Gating functions C1' = C2*a12-C1*b12+O*b13-C1*a13+iif*a3-C1*b3 C2' = C3*a11-C2*b11-C2*a12+C1*b12+IC2*a3-C2*b3 C3' = C2*b11-C3*a11+IC3*a3-C3*b3 O' = C1*a13-O*b13+iif*b2-O*a2
IC3' = C3*b3-IC3*a3+IC2*b11-IC3*a11 IC2' = IC3*a11-IC2*b11+iif*b12-IC2*a12+C2*b3-IC2*a3 iif' = IC2*a12-iif*b12+IM1*b4-iif*a4+C1*b3-iif*a3+O*a2-iif*b2 IM1'= IM2*b5-IM1*a5+iif*a4-IM1*b4 IM2'= IM1*a5-IM2*b5
Gna=23.5 aux ina=Gna*(O/(IC3+IC2+iif+IM1+IM2+C3+C2+C1+O))*(v-Ena)/scale
@ meth=Euler, dt=.005, total=20 @ yp=ina, yhi=0.1, ylo=-0.5, xlo=0, xhi=20
done
This file has been produced by sbmlutils.
Copyright © 2017 Matthias Koenig
Redistribution and use of any part of this model, with or without modification, are permitted provided that the following conditions are met:
Redistributions of this SBML file must retain the above copyright notice, this list of conditions and the following disclaimer.
Redistributions in a different form must reproduce the above copyright notice, this list of conditions and the following disclaimer in the documentation and/or other materials provided with the distribution.


Rules and equations
- d(c1)/dt = c2 * a12 - c1 * b12 + o * b13 - c1 * a13 + iif * a3 - c1 * b3
- d(c2)/dt = c3 * a11 - c2 * b11 - c2 * a12 + c1 * b12 + ic2 * a3 - c2 * b3
- d(c3)/dt = c2 * b11 - c3 * a11 + ic3 * a3 - c3 * b3
- d(o)/dt = c1 * a13 - o * b13 + iif * b2 - o * a2
- d(ic3)/dt = c3 * b3 - ic3 * a3 + ic2 * b11 - ic3 * a11
- d(ic2)/dt = ic3 * a11 - ic2 * b11 + iif * b12 - ic2 * a12 + c2 * b3 - ic2 * a3
- d(iif)/dt = ic2 * a12 - iif * b12 + im1 * b4 - iif * a4 + c1 * b3 - iif * a3 + o * a2 - iif * b2
- d(im1)/dt = im2 * b5 - im1 * a5 + iif * a4 - im1 * b4
- d(im2)/dt = im1 * a5 - im2 * b5
- rk = 8314
- fara = 96485
- temp = 310
- v = vhold + heav(t - ton) * heav(toff - t) * (vtest_1 - vhold) + heav(t - toff) * heav(toff_r - t) * (vtest_2 - vhold)
- ena = rk * temp / fara * ln(nao / nai)
- a11 = 3.802 / (0.1027 * exp((-v) / 17) + 0.2 * exp((-v) / 150))
- a12 = 3.802 / (0.1027 * exp((-v) / 15) + 0.23 * exp((-v) / 150))
- a13 = 3.802 / (0.1027 * exp((-v) / 12) + 0.25 * exp((-v) / 150))
- b11 = 0.1917 * exp((-v) / 20.3)
- b12 = 0.2 * exp((-(v - 5)) / 20.3)
- b13 = 0.22 * exp((-(v - 10)) / 20.3)
- a2 = 9.178 * exp(v / 29.68)
- b2 = a13 * a2 * a3 / (b13 * b3)
- a3 = 3.7933 * 1e-08 * exp((-v) / 7.7)
- b3 = 0.0084 + 2e-05 * v
- a4 = a2 / 100
- b4 = a3
- a5 = a2 / (9.5 * 10000)
- b5 = a3 / 50
- gna = 23.5
- ina = gna * o / (ic3 + ic2 + iif + im1 + im2 + c3 + c2 + c1 + o) * (v - ena) / scale
- t = time

Functions
- max(x, y) = {x if x > y; otherwise y}
- min(x, y) = {x if x < y; otherwise y}
- heav(x) = {0 if x < 0; 0.5 if x = 0; 1 if x > 0}
- mod(x, y) = {x - y * ceiling(x / y) if x < 0 xor y < 0; otherwise x - y * floor(x / y)}

Parameters
c3 = 1; c2 = 0; c1 = 0; ic3 = 0; ic2 = 0; iif = 0; im1 = 0; im2 = 0; o = 0; ko = 4.5; ki = 136.891; nao = 140
nai = 15; vhold = -80; vtest_1 = 30; vtest_2 = -50; cai = 7.9e-05; scale = 1000; ton = 5; toff = 20; toff_r = 5000